Compound: Protorifamycin I
KEGG compound C12246

[Properties]
* Formula: C35H45NO10
* Exact mass: 639.3043
* Mol weight: 639.73

[Reactions]
* Proansamycin X <=> Protorifamycin I (R06597)
* Protorifamycin I <=> Rifamycin W (R06598)

[Pathways]
* Biosynthesis of ansamycins (map01051)

[Classification]
* Lipids > PK  Polyketides > PK05 Ansamycins and related polyketides

[Cross-references]
* CAS: 69239-55-0
* PubChem: 14391
* ChEBI: 32068
* LIPIDMAPS: LMPK05000007
* KNApSAcK: C00018209
* NIKKAJI: J92.551I
